BTN3A1
Organism: Homo sapiens
Protein name: Butyrophilin subfamily 3 member A1

Receptors in cell-cell communication lists:
- LILRA3 (Leukocyte immunoglobulin-like receptor subfamily A member 3): listed by Cellinker (via LIANA)
- LRRC4B (Leucine-rich repeat-containing protein 4B): listed by Cellinker (via LIANA)
- LRRC4C (Leucine-rich repeat-containing protein 4C): listed by Cellinker (via LIANA)
- VSIG8 (V-set and immunoglobulin domain-containing protein 8): listed by Cellinker (via LIANA)